Reaction catalysed:
- dTDP-6-deoxy-beta-L-talose = dTDP-beta-L-rhamnose
Rhea reactions: dTDP-6-deoxy-beta-L-talose = dTDP-beta-L-rhamnose (RHEA:34451)
Cofactors recorded on its proteins: NAD(+) (1)
Pathways recorded on its proteins:
- Bacterial outer membrane biogenesis; LPS O-antigen biosynthesis (1)

Swiss-Prot proteins (1 in 1 organisms):
- Burkholderia thailandensis (strain ATCC 700388 / DSM 13276 / CCUG 48851 / CIP 106301 / E264): wbiB (Q2SYH7)

This is EC 5.1.3.25, dTDP-L-rhamnose 4-epimerase.
Other names: dTDP-4-L-rhamnose 4-epimerase
Class: Isomerases (EC 5.-.-.-) > Racemases and epimerases (EC 5.1.-.-) > Acting on carbohydrates and derivatives (EC 5.1.3.-)
Comments:
- The equilibrium is strongly toward dTDP-beta-L-rhamnose.
